Data on one enzyme class from the literature (BRENDA) (part 4 of 8)
Reaction: a 3-oxo-5alpha-steroid + NADP+ = a 3-oxo-DELTA4-steroid + NADPH + H+

Inhibitors (-) (continued):
- 4-Ene-3-keto-steroids (17beta-estradiol in high concentrations functions as an uncompetitive inhibitor); Rattus norvegicus [Koninckx 1979]
- 4-MA (active at 0.01 mM); Solanum lycopersicum [Rosati 2005]
- 4-methyl-1,2,5,6-tetrahydro-3H-pyrido[1,2-a]quinolin-3-one (isoform I, 50% inhibition at 185 nM); Homo sapiens [Occhiato 2004]
- 4-methyl-4-azasteroids (4-MA is a 90-fold more potent inhibitor than finasteride in the DU 145 cell-line; competitive); Homo sapiens [Delos 1994]
- 4-methyl-4-azasteroids (competitive); Rattus norvegicus, Spodoptera frugiperda, Homo sapiens, Macaca fascicularis [Bhattacharyya 1995, Delos 1994, Levy 1995]
- 4-methyl-5,6-dihydro-3H-pyrido[1,2-a]quinolin-3-one (isoform I, 50% inhibition at 1400 nM); Homo sapiens [Occhiato 2004]
- 4-methyl-azasteroid; Spodoptera frugiperda, Homo sapiens, Macaca fascicularis, Rattus norvegicus [Delos 1994, Levy 1995]
- 5alpha-androstane-3,17-dione (30% inhibition); Rattus norvegicus [McGuire 1960]
- 5beta-cholestan-3-one; Rattus norvegicus [Shefer 1965]
- 6,8-dimethyl-1,2,5,6-tetrahydro-3H-pyrido[1,2-a]quinolin-3-one (isoform I, 50% inhibition at 14.3 nM); Homo sapiens [Occhiato 2004]
- 6-azasteroids (several); Homo sapiens [Occhiato 2004]
- 6-methylene-17alpha-(2-cyclohexylacetoxy)-pregn-4-ene-3,20-dione; Mesocricetus auratus [Cabeza 2004]
- 6-methylene-17alpha-(3-cyclohexylpropionyloxy)-pregn-4-ene-3,20-dione; Mesocricetus auratus [Cabeza 2004]
- 6-methylene-17alpha-(3-cyclopentylpropionyloxy)-pregn-4-ene-3,20-dione; Mesocricetus auratus [Cabeza 2004]
- 6-methylene-17alpha-(4-cyclohexylbutyryloxy)-pregn-4-ene-3,20-dione; Mesocricetus auratus [Cabeza 2004]
- 6alpha-methyl-11-ketoprogesterone (25% inhibition); Rattus norvegicus [McGuire 1960]
- 6beta-methyl-11-ketoprogesterone (50% inhibition); Rattus norvegicus [McGuire 1960]
- 7-bromo-2,4a,9,10-tetrahydrophenanthrene-2-carboxylic acid; Homo sapiens [Occhiato 2004]
- 7-chloro-2,4a,9,10-tetrahydrophenanthrene-2-carboxylic acid; Homo sapiens [Occhiato 2004]
- 8-bromo-4-methyl-1,4,5,6-tetrahydrobenzo[f]quinolin-3(2H)-one (50% inhibition at 60 nM, isoform I); Homo sapiens [Occhiato 2004]
- 8-chloro-1,2,5,6-tetrahydro-3H-pyrido[1,2-a]quinolin-3-one (isoform I, 50% inhibition at 49 nM); Homo sapiens [Occhiato 2004]
- 8-chloro-1,4,5,6-tetrahydrobenzo[f]quinolin-3(2H)-one (50% inhibition at 460 nM, isoform I); Homo sapiens [Occhiato 2004]
- 8-chloro-1-methyl-1,2,5,6-tetrahydro-3H-pyrido[1,2-a]quinolin-3-one (isoform I, 50% inhibition at 204 nM); Homo sapiens [Occhiato 2004]
- 8-chloro-4,4a,5,6-tetrahydro-3H-pyrido[1,2-a]quinolin-3-one (isoform I, 50% inhibition at 459 nM); Homo sapiens [Occhiato 2004]
- 8-chloro-4,5-dimethyl-1,2,5,6-tetrahydro-3H-pyrido[1,2-a]quinolin-3-one (isoform I, 50% inhibition at 15.6 nM); Homo sapiens [Occhiato 2004]
- 8-chloro-4,6-dimethyl-1,2,5,6-tetrahydro-3H-pyrido[1,2-a]quinolin-3-one (isoform I, 50% inhibition at 8.5 nM); Homo sapiens [Occhiato 2004]
- 8-chloro-4-methyl-1,2,5,6-tetrahydro-3H-pyrido[1,2-a]quinolin-3-one (isoform I, 50% inhibition at 7.6 nM); Homo sapiens [Occhiato 2004]
- 8-chloro-4-methyl-1,4,5,6-tetrahydrobenzo[f]quinolin-3(2H)-one (50% inhibition at 30 nM, isoform I); Homo sapiens [Occhiato 2004]
- 8-chloro-5-methyl-1,2,5,6-tetrahydro-3H-pyrido[1,2-a]quinolin-3-one (isoform I, 50% inhibition at 346 nM); Homo sapiens [Occhiato 2004]
- 8-chloro-6-methyl-1,2,5,6-tetrahydro-3H-pyrido[1,2-a]quinolin-3-one (isoform I, 50% inhibition at 14.4 nM); Homo sapiens [Occhiato 2004]
- 8-fluoro-1,4,5,6-tetrahydrobenzo[f]quinolin-3(2H)-one (50% inhibition at 600 nM, isoform I); Homo sapiens [Occhiato 2004]
- 8-methyl-1,2,5,6-tetrahydro-3H-pyrido[1,2-a]quinolin-3-one (isoform I, 50% inhibition at 376 nM); Homo sapiens [Occhiato 2004]
- 8-methyl-4,4a,5,6-tetrahydro-3H-pyrido[1,2-a]quinolin-3-one (isoform I, 50% inhibition at 176 nM); Homo sapiens [Occhiato 2004]
- acrylate episteride; Homo sapiens, Macaca fascicularis, Rattus norvegicus [Levy 1995]
- AFA131 (active at 0.01 mM); Solanum lycopersicum [Rosati 2005]
- AFA192 (active at 0.01 mM); Solanum lycopersicum [Rosati 2005]
- AFA27 (active at 0.01 mM); Solanum lycopersicum [Rosati 2005]
- AFA76 (active at 0.01 mM, most potent inhibitor among non-steroid compounds tested); Solanum lycopersicum [Rosati 2005]
- alpha-4-azasteroids (substitution of finasteride N-group by 6-azasteroids increased the rate of inhibition of type-1 5-alpha-reductases); Homo sapiens [Tian 1995]
- androst-1-ene-3,17dione (55% inhibition); Rattus norvegicus [McGuire 1960]
- androst-4-en-3,17-dione; Rattus norvegicus [Shefer 1965]
- androst-4-ene-3,17-dione (complete inhibition); Rattus norvegicus [McGuire 1960]
- androst-4-enedione; Rattus norvegicus [Scheer 1983]
- apigenin; Rattus norvegicus [Wu 2017]
- AS601811 (active at 0.01 mM); Solanum lycopersicum [Rosati 2005]
- asclepic acid (50% inhibition at 0.50 mM); Rattus norvegicus [Matsuda 2002]
- avicequinone C (inhibitor isolated from Thai mangrove Avicennia marina); Homo sapiens [Karnsomwan 2017]
- benzoquilizin-3-ones (diverse, mimics of 10-azasteroids, overview, structure-activity relationships); Homo sapiens [Occhiato 2004]
- benzoquinolines (compounds as mimics of 4-azasteroid inhibitors, diverse, overview, compounds derived from 6-azasteroids, overview); Homo sapiens [Occhiato 2004]
- beta-sitosterol; Mesocricetus auratus [Cabeza 2004]
- Biochanin A; Rattus norvegicus [Bae 2012]
- bisdemethoxycurcumin (22.2% inhibition at 0.3 mM); Homo sapiens [Srivilai 2017a, Srivilai 2017b]
- Ca2+; Digitalis lanata [Wendroth 1990]
- Ca2+ (1 mM: less than 20% inhibition); Rattus norvegicus [Moore 1975]
- Cd2+ (1 mM: less than 20% inhibition); Rattus norvegicus [Moore 1975]
- cholest-5-en-3-one; Rattus norvegicus [Shefer 1965]
- cholestanone; Rattus norvegicus [Shefer 1965]
- cis-hinokiresinol (from Anemarrhena aspholoides rhizomes); Homo sapiens [Wang 2010]
- Co2+; Digitalis lanata [Wendroth 1990]
- Cu2+; Rattus norvegicus [Bertics 1984b]
- Cu2+ (1 mM); Rattus norvegicus [Moore 1975]
- curcumin (complete inhibition at 0.3 mM); Homo sapiens [Srivilai 2017a, Srivilai 2017b]
- dehydroepiandrosterone (good in vitro inhibitory activity, but compound does not bind to the androgen receptors); Homo sapiens [Arellano 2011]
- demethoxycurcumin (complete inhibition at 0.3 mM); Homo sapiens [Srivilai 2017a, Srivilai 2017b]
- deoxycorticosterone acetate (competitive); Homo sapiens [Voigt 1973]
- Detergents (e.g.: Lubrol WX, Nonidet P-40, octyl D-glucopyranoside, L-alpha-lysophosphatidylcholine, CHAPS, concentration-dependent inhibition); Rattus norvegicus [Enderle-Schmitt 1989]
- dihydrotestosterone (significantly decreases 5alpha-R1 mRNA and 5alpha-R2 mRNA expression in female rats); Rattus norvegicus [Sanchez 2005]
- docosanol (isoform 1, 50% inhibition above 0.1 mM, isoform 2, 50% inhibition above 0.1 mM); Homo sapiens [Raynaud 2002]
- dutasteride; Homo sapiens, Mesocricetus auratus, Proteobacteria bacterium [Hosoda 2007, Bratoeff 2007, Xiao 2020, Han 2021]
- dutasteride (0.5 mg/day, dual 5alpha-reductase inhibitor); Homo sapiens [Amory 2007]
- dutasteride (0.5 mg/day, inhibitor of type 1 and type 2 5alpha reductase; treatment with 0.5 mg daily for 1 year leads to reduced enzyme activity); Homo sapiens [Amory 2008]
- dutasteride (90% inhibition of type-2 and type-1 5alpha-reductases at clinical dosage of 0.5 mg/day); Homo sapiens [Rittmaster 2008]
- dutasteride (dual 5alpha-reductase inhibitor); Rattus norvegicus [Tindall 2008]
- dutasteride (dual 5alpha-reductase inhibitor, 45fold more effective in inhibiting type 1 5alpha-reductase and 2fold more effective in inhibiting type 2 5alpha-reductase than finasteride); Homo sapiens [Tindall 2008]
- dutasteride (inhibitor of isoenzymes 5-alpha-reductase type 1 and type 2); Homo sapiens [Appell 2007]
- dutasteride (inhibits both isozymes, used in treatment of benign protstate hyperplasia, reduction of serum dihydrotestosterone levels); Homo sapiens [Occhiato 2004]
- dutasteride (slow, time-dependent inhibitor, more efficient than finasteride); Homo sapiens [Makridakis 2005]
- EDTA (slightly inhibitory); Rattus norvegicus [Bertics 1985]
- epristeride; Homo sapiens [Occhiato 2004]
- equol; Rattus norvegicus [Bae 2012]
- estradiol (in female genital skin fibroblasts); Homo sapiens [Beckmann 1993]
- estradiol-17beta; Homo sapiens [Thouvenot 1980]
- estradiol-17beta (high concentration); Rattus norvegicus [Koninckx 1979]
- ethinylestradiol (50% inhibition at 0.81 mM); Rattus norvegicus [Matsuda 2002]
- ethinylestradiol (63.3% inhibition at 1 mM); Rattus norvegicus [Hirata 2007]
- finasteride; Homo sapiens, Spodoptera frugiperda, Macaca fascicularis, Rattus norvegicus, Mesocricetus auratus [Delos 1994, Levy 1995, Cooke 1997, Ranjan 2002, McCarthy 2007, Hosoda 2007, Bratoeff 2007, Serfling 2007, Szécsi 2010, Wang 2010, Peng 2020, Xiao 2020]
- finasteride (0.025 mM, 78.3% inhibition); Rattus norvegicus [Murata 2012a]
- finasteride (17-beta-N-tert-butylcarbonyl-4-aza-5alpha-androstan-1-en-3-one is a time-dependent, apparently irreversible inhibitor of 5alpha-reductases, but does not fully inhibit the activity of 5alpha-reductase in vivo); Homo sapiens [Tian 1995]
- finasteride (37°C, pH 6.6, 50% inhibition at 0.00001 mM, isoform I, 37°C, pH 5.5, 50% inhibition at 0.00001 mM, isoform II); Rattus norvegicus [Picard 2002a]
- finasteride (4-azasteroid, specific for isozyme 5alphaR-2, used in treatment of benign protstate hyperplasia, reduction of serum dihydrotestosterone levels); Homo sapiens [Occhiato 2004]
- finasteride (5 mg/day, selective inhibitor of isoenzyme 5-alpha-reductase type 2); Homo sapiens [Appell 2007]
- finasteride (5.0 mg/day, effective inhibitor of type 2 5alpha-reductase); Homo sapiens [Amory 2007]
- finasteride (5.0 mg/day, inhibits type 2 5alpha-reductase; treatment with 5 mg daily for 1 year leads to reduced enzyme activity); Homo sapiens [Amory 2008]
- finasteride (5alphaR2 inhibitor); Homo sapiens [Liu 2008]
- finasteride (70% inhibition of type-2 5alpha-reductase at clinical dosage of 5.0 mg/day); Homo sapiens [Rittmaster 2008]
- finasteride (active at 0.01 mM); Solanum lycopersicum [Rosati 2005]
- finasteride (competitive); Penicillium crustosum [Flores 2003]
- finasteride (i.e. 17beta-(N-tert-butylcarbamoyl)-4-aza-5alpha-androst-1-en-3-one); Homo sapiens [Woelfling 2004]
- finasteride (pH 5.5, 37°C, BPH tissue, 50% inhibition at 0.000003 mM, DU145 cells, 50% inhibition at 0.00041 mM); Homo sapiens [Picard 2002a]
- finasteride (replacement of residues 26-29 (AVFA) from isozyme 1 with residues 21-24 (GALA) from isozyme 2 increases the resistance to finasteride, what confirms that residues 26-29 from isozyme 1 are involved in the inhibitor/substrate binding but suggest residues 21-29 from isozyme 2 are not. More findings indicate that residues 15-17 of human 5 alpha-reductase 2 participate in inhibitor/substrate binding); Homo sapiens [Baxter 2001]
- finasteride (slow, time-dependent inhibitor); Homo sapiens [Makridakis 2005]
- finasteride (type 2 5alpha-reductase inhibitor); Homo sapiens, Rattus norvegicus [Tindall 2008]
- finasteride 5 mg/day; Homo sapiens [Thevis 2007]
- FK143 (i.e. 4-[3-(3-[[bis-(4-isobutyl-phenyl)-methyl]amino]-benzoyl)-indol-1-yl]-butyric acid, a non-steroidal bi-substrate inhibitor); Homo sapiens [Occhiato 2004]
- flavins (and flavin analogs, high concentration); Rattus norvegicus [Bertics 1985, Bertics 1984b]
- genistein; Rattus norvegicus [Bae 2012]
- ginsenoside Rg3 (a unique ginsenoside in red ginseng); Rattus norvegicus [Murata 2012b]
- ginsenoside Ro (predominant ginsenoside in the rhizome of ginseng); Rattus norvegicus [Murata 2012b]
- ginsenoside Ro (topical administration of ginsenoside Ro at 0.2 mg/mouse to shaved skin inhibits hair regrowth suppression after shaving in the testosterone-treated C57BL/6 mice); Mus musculus [Murata 2012b]
- kaikasaponin III (0.1 mM, 66.8% inhibition); Rattus norvegicus [Murata 2012a]
- Lapachol (inhibitor isolated from Thai mangrove Avicennia marina); Homo sapiens [Karnsomwan 2017]
- lauric acid (isoform 1, 50% inhibition at 0.0167 mM, isoform 2, 50% inhibition at 0.0186 mM); Homo sapiens [Raynaud 2002]
- lauric acid ethyl ester (isoform 1, 50% inhibition above 0.1 mM, isoform 2, 50% inhibition above 0.1 mM); Homo sapiens [Raynaud 2002]
- Lawsone (inhibitor isolated from Thai mangrove Avicennia marina); Homo sapiens [Karnsomwan 2017]
- linoleic acid (50% inhibition at 0.37 mM); Rattus norvegicus [Matsuda 2002]
- linoleic acid (isoform 1, 50% inhibition at 0.013 mM, isoform 2, 50% inhibition at 0.035 mM); Homo sapiens [Raynaud 2002]
- LY306089 (a non steroid, non-competitive inhibitor of type I 5alpha-reductase in DU145 cells); Homo sapiens [Cooke 1997]
- mangiferin (a 1,3,6,7-tetrahydroxyxanthone-C2-beta-D-glucoside, from Anemarrhena aspholoides rhizomes, directly inhibits SRD5A2 binding to a complex of enzyme and substrate); Homo sapiens [Wang 2010]
- MK-434; Rattus norvegicus [Borst 2007]
- MK386 (potent inhibitory effect on 5alphaR1); Homo sapiens [Liu 2008]
- MK386 (steroidal inhibitor); Homo sapiens [Occhiato 2004]
- MK434; Sus scrofa [Cooke 1997]
- Mn2+ (1 mM: less than 20% inhibition); Rattus norvegicus [Moore 1975]
- myristic acid (isoform 2, 50% inhibition at 0.004 mM); Homo sapiens [Raynaud 2002]
- N(dicyclohexyl)acetylpiperidine-4-(2-methoxybenzylidene-4-carboxylic acid) (isoform 1, pH 6.6, 37°C, 55% inhibition at 0.01 mM, isoform 2, pH 5.5, 37°C, 43% inhibition at 0.01 mM); Rattus norvegicus [Picard 2002b]
- N,N-bis(1-methylethyl)-4-(1-methyl-2-oxo-1,2-dihydroquinolin-6-yl)benzamide (isoform I, 50% inhibition at 510 nM, isoform II, 9% inhibition at 0.01 mM); Homo sapiens [Occhiato 2004]
- N,N-dicyclohexyl-4-(4'-carboxyphenoxy)benzamide (37°C, pH 6.6, 50% inhibition at 0.0041 mM, isoform I, 37°C, pH 5.5, 50% inhibition at 0.01 mM, isoform II); Rattus norvegicus [Picard 2002a]
- N,N-dicyclohexyl-4-(4'-carboxyphenoxy)benzamide (pH 5.5, 37°C, BPH tissue, 50% inhibition at 0.0067 mM, DU145 cells, 4% inhibition at 0.001 mM); Homo sapiens [Picard 2002a]
- N,N-diisobutyl-4-(4'-carboxyphenoxy)benzamide (37°C, pH 6.6, 18% inhibition at 0.01 mM, isoform I, 37°C, pH 5.5, 22% inhibition at 0.01 mM, isoform II); Rattus norvegicus [Picard 2002a]
- N,N-diisobutyl-4-(4'-carboxyphenoxy)benzamide (pH 5.5, 37°C, BPH tissue, 46% inhibition at 0.01 mM); Homo sapiens [Picard 2002a]
- N,N-diisopropyl-2-(4-(1-methyl-6-oxo-1,6-dihydropyridin-3-yl)phenoxy)acetamide (8% inhibition of type 1 steroid 5alpha reductase at 0.01 mM); Homo sapiens [McCarthy 2007]
- N,N-diisopropyl-2-(4-(1-methyl-6-oxopiperidin-3-yl)phenoxy)acetamide (6% inhibition of type 1 steroid 5alpha reductase at 0.01 mM); Homo sapiens [McCarthy 2007]
- N,N-diisopropyl-2-(4-(2-methyl-4-oxo-3,4-dihydropyridin-1(2H)-yl)phenoxy)acetamide (3% inhibition of type 1 steroid 5alpha reductase at 0.01 mM); Homo sapiens [McCarthy 2007]
- N,N-diisopropyl-4-(4'-carboxyphenoxy)benzamide (37°C, pH 6.6, 4% inhibition at 0.01 mM, isoform I); Rattus norvegicus [Picard 2002a]
- N,N-diisopropyl-4-(4'-carboxyphenoxy)benzamide (pH 5.5, 37°C, BPH tissue, 36% inhibition at 0.01 mM, DU145 cells, 4% inhibition at 0.001 mM); Homo sapiens [Picard 2002a]
- N,N-diphenyl-4-(4'-carboxyphenoxy)benzamide (37°C, pH 6.6, 50% inhibition at 0.0045 mM, isoform I, 37°C, pH 5.5, 26% inhibition at 0.001 mM, isoform II); Rattus norvegicus [Picard 2002a]
- N,N-diphenyl-4-(4'-carboxyphenoxy)benzamide (pH 5.5, 37°C, BPH tissue, 50% inhibition at 0.00085 mM); Homo sapiens [Picard 2002a]
- N-(1-adamantanoyl)piperdine-4-(2-methoxybenzyliden-4-carboxylic acid) (isoform 1, pH 6.6, 37°C, 50% inhibition at 0.0011 mM, isoform 2, pH 5.5, 37°C, 50% inhibition at 0.0011 mM); Rattus norvegicus [Picard 2002b]
- N-(1-adamantanoyl)piperdine-4-(2-methoxybenzyliden-4-carboxylic acid) (pH 5.5, 37°C, DU145 cells, 10% inhibition at 0.01 mM, BPH tissue, 50% inhibition at 0.0012 mM); Homo sapiens [Picard 2002b]
- N-(1-adamantanoyl)piperidine-4-(2-fluorobenzylidene-4-carboxylic acid) (isoform 1, pH 6.6, 37°C, 52% inhibition at 0.01 mM, isoform 2, pH 5.5, 37°C, 51% inhibition at 0.01 mM); Rattus norvegicus [Picard 2002b]
- N-(1-adamantanoyl)piperidine-4-(2-fluorobenzylidene-4-carboxylic acid) (pH 5.5, 37°C, DU145 cells, 20% inhibition at 0.01 mM, BPH tissue, 50% inhibition at 0.00021 mM); Homo sapiens [Picard 2002b]
- N-(3,3-diphenyl)propanoylpiperidine-4-(benzylidene-4-carboxylic acid) (isoform 1, pH 6.6, 37°C, 50% inhibition at 0.0016 mM, isoform 2, pH 5.5, 37°C, 50% inhibition at 0.00088 mM); Rattus norvegicus [Picard 2002b]
- N-(3,3-diphenyl)propanoylpiperidine-4-(benzylidene-4-carboxylic acid) (pH 5.5, 37°C, DU145 cells, 8% inhibition at 0.01 mM, BPH tissue, 50% inhibition at 0.0011 mM); Homo sapiens [Picard 2002b]
- N-(dicyclohexyl)acetylpiperidine-4-(2-fluorobenzylidene-4-carboxylic acid) (isoform 1, pH 6.6, 37°C, 50% inhibition at 0.0018 mM, isoform 2, pH 5.5, 37°C, 50% inhibition at 0.003 mM); Rattus norvegicus [Picard 2002b]
- N-(dicyclohexyl)acetylpiperidine-4-(2-fluorobenzylidene-4-carboxylic acid) (pH 5.5, 37°C, DU145 cells, 12% inhibition at 0.01 mM, BPH tissue, 50% inhibition at 0.000011 mM); Homo sapiens [Picard 2002b]
- N-(dicyclohexyl)acetylpiperidine-4-(2-methoxybenzylidene-4-carboxylic acid) (pH 5.5, 37°C, DU145 cells, 5% inhibition at 0.01 mM, BPH tissue, 50% inhibition at 0.00013 mM); Homo sapiens [Picard 2002b]
- N-(dicyclohexyl)acetylpiperidine-4-(benzylidene-3-carboxylic acid) (isoform 1, pH 6.6, 37°C, 35% inhibition at 0.01 mM, isoform 2, pH 5.5, 37°C, 25% inhibition at 0.01 mM); Rattus norvegicus [Picard 2002b]
- N-(dicyclohexyl)acetylpiperidine-4-(benzylidene-3-carboxylic acid) (pH 5.5, 37°C, BPH tissue, 50% inhibition at 0.0007mM); Homo sapiens [Picard 2002b]
- N-(dicyclohexyl)acetylpiperidine-4-(benzylidene-4-acetic acid) (isoform 1, pH 6.6, 37°C, 66% inhibition at 0.01 mM, isoform 2, pH 5.5, 37°C, 56% inhibition at 0.01 mM); Rattus norvegicus [Picard 2002b]
- N-(dicyclohexyl)acetylpiperidine-4-(benzylidene-4-acetic acid) (pH 5.5, 37°C, DU145 cells, 6% inhibition at 0.01 mM, BPH tissue, 50% inhibition at 0.000006 mM); Homo sapiens [Picard 2002b]
- N-(dicyclohexyl)acetylpiperidine-4-(benzylidene-4-carboxylic acid) (isoform 1, pH 6.6, 37°C, 51% inhibition at 0.01 mM, isoform 2, pH 5.5, 37°C, 50% inhibition at 0.00008 mM); Rattus norvegicus [Picard 2002b]
- N-(dicyclohexyl)acetylpiperidine-4-(benzylidene-4-carboxylic acid) (pH 5.5, 37°C, DU145 cells, 46% inhibition at 0.01 mM, BPH tissue, 50% inhibition at 0.00006 mM); Homo sapiens [Picard 2002b]
- N-(diphenyl)acetylpiperidine-4-(2-fluorobenzylidene-4-carboxylic acid) (isoform 1, pH 6.6, 37°C, 50% inhibition at 0.0011 mM, isoform 2, pH 5.5, 37°C, 50% inhibition at 0.0011 mM); Rattus norvegicus [Picard 2002b]
- N-(diphenyl)acetylpiperidine-4-(2-fluorobenzylidene-4-carboxylic acid) (pH 5.5, 37°C, DU145 cells, 2% inhibition at 0.01 mM, BPH tissue, 50% inhibition at 0.00041 mM); Homo sapiens [Picard 2002b]
- N-(diphenyl)acetylpiperidine-4-(2-methoxybenzylidene-4-carboxylic acid) (isoform 1, pH 6.6, 37°C, 50% inhibition at 0.0019 mM, isoform 2, pH 5.5, 37°C, 50% inhibition at 0.00094 mM); Rattus norvegicus [Picard 2002b]
- N-(diphenyl)acetylpiperidine-4-(2-methoxybenzylidene-4-carboxylic acid) (pH 5.5, 37°C, DU145 cells, 8% inhibition at 0.01 mM, BPH tissue, 50% inhibition at 0.0035 mM); Homo sapiens [Picard 2002b]
- N-(diphenyl)acetylpiperidine-4-(benzylidene-3-carboxylic acid) (isoform 1, pH 6.6, 37°C, 49% inhibition at 0.01 mM, isoform 2, pH 5.5, 37°C, 43% inhibition at 0.01 mM); Rattus norvegicus [Picard 2002b]
- N-(diphenyl)acetylpiperidine-4-(benzylidene-3-carboxylic acid) (pH 5.5, 37°C, DU145 cells, 6% inhibition at 0.01 mM, BPH tissue, 57% inhibition at 0.01 mM); Homo sapiens [Picard 2002b]
- N-(diphenyl)acetylpiperidine-4-(benzylidene-4-acetic acid) (isoform 1, pH 6.6, 37°C, 50% inhibition at 0.0045 mM, isoform 2, pH 5.5, 37°C, 63% inhibition at 0.01 mM); Rattus norvegicus [Picard 2002b]
- N-(diphenyl)acetylpiperidine-4-(benzylidene-4-acetic acid) (pH 5.5, 37°C, BPH tissue, 50% inhibition at 0.000075 mM); Homo sapiens [Picard 2002b]
- N-adamantyl-4-(4'-carboxyphenoxy)benzamide (37°C, pH 6.6, 50% inhibition at 0.0082 mM, isoform I, 37°C, pH 5.5, 50% inhibition at 0.008 mM, isoform II); Rattus norvegicus [Picard 2002a]
- N-adamantyl-4-(4'-carboxyphenoxy)benzamide (pH 5.5, 37°C, BPH tissue, 50% inhibition at 0.00038 mM); Homo sapiens [Picard 2002a]
- N-allyl-2-(4-(1-methyl-6-oxo-1,6-dihydropyridin-3-yl)phenoxy)acetamide (6% inhibition of type 1 steroid 5alpha reductase at 0.01 mM); Homo sapiens [McCarthy 2007]
- N-allyl-2-(4-(2-methyl-4-oxo-3,4-dihydropyridin-1(2H)-yl)phenoxy)acetamide (8% inhibition of type 1 steroid 5alpha reductase at 0.01 mM and 12% inhibition of type 2 steroid 5alpha reductase at 0.01 mM); Homo sapiens [McCarthy 2007]
- N-cyclohexyl-4-(4'-carboxyphenoxy)benzamide (37°C, pH 6.6, 17% inhibition at 0.01 mM, isoform I, 37°C, pH 5.5, 35% inhibition at 0.01 mM, isoform II); Rattus norvegicus [Picard 2002a]
- N-cyclohexyl-4-(4'-carboxyphenoxy)benzamide (pH 5.5, 37°C, BPH tissue, 50% inhibition at 0.0023 mM); Homo sapiens [Picard 2002a]
- N-phenyl-4-(4'-carboxyphenoxy)benzamide (37°C, pH 6.6, 22% inhibition at 0.01 mM, isoform I, 37°C, pH 5.5, 39% inhibition at 0.01 mM, isoform II); Rattus norvegicus [Picard 2002a]
- N-phenyl-4-(4'-carboxyphenoxy)benzamide (pH 5.5, 37°C, BPH tissue, 50% inhibition at 0.001 mM); Homo sapiens [Picard 2002a]
- N-tert-butyl-4-(4'-carboxyphenoxy)benzamide (37°C, pH 6.6, 5% inhibition at 0.01 mM, isoform I, 37°C, pH 5.5, 26% inhibition at 0.01 mM, isoform II); Rattus norvegicus [Picard 2002a]
- N-tert-butyl-4-(4'-carboxyphenoxy)benzamide (pH 5.5, 37°C, BPH tissue, 50% inhibition at 0.0028 mM); Homo sapiens [Picard 2002a]
- NADP+; Rattus norvegicus [Scheer 1983]
- NADP+ (product inhibition); Rattus norvegicus [Bertics 1984a, Campbell 1989]
- naphtho[2,3-b]furan-4,9-dione (inhibitor isolated from Thai mangrove Avicennia marina); Homo sapiens [Karnsomwan 2017]
- non-steroidal bi-substrate inhibitors (several, structures, overview); Homo sapiens [Occhiato 2004]
- oleic acid (50% inhibition at 0.44 mM); Rattus norvegicus [Matsuda 2002]
- oleic acid (isoform 1, 50% inhibition at 0.004 mM, isoform 2, 50% inhibition above 0.1 mM); Homo sapiens [Raynaud 2002]
- oleic acid ethyl ester (isoform 1, 50% inhibition above 0.1 mM, isoform 2, 50% inhibition above 0.1 mM); Homo sapiens [Raynaud 2002]
- ONO 3805; Homo sapiens [Occhiato 2004]
- ONO-3805 (a non-steroidal bi-substrate inhibitor); Homo sapiens [Occhiato 2004]
- p-chloromercuribenzoate; Rattus norvegicus [Shefer 1965]
- p-chloromercuribenzoate (complete inhibition); Rattus norvegicus [Bertics 1985, Bertics 1984b]
- palmitic acid (50% inhibition at 1.35 mM); Rattus norvegicus [Matsuda 2002]
- palmitic acid (isoform 1, 50% inhibition above 0.1 mM, isoform 2, 50% inhibition above 0.1 mM); Homo sapiens [Raynaud 2002]
- PD17 (active at 0.01 mM); Solanum lycopersicum [Rosati 2005]
- PD91 (active at 0.01 mM); Solanum lycopersicum [Rosati 2005]
- penta-O-galloyl-beta-D-glucose (from Thea sativa, inhibits the expression of androgen receptor and reduce secretion of prostate-specific antigen in LNCaP prostate cancer cells); Homo sapiens [Lee 2004]
- penta-O-galloyl-beta-D-glucose (i.e. 5GG, from Thea sativa, inhibits the liver microsomal enzyme); Rattus norvegicus [Lee 2004]
- Piper betle ethanolic whole plant extract (42.3% inhibition at 2 mg/ml); Rattus norvegicus [Hirata 2007]
- Piper cueba ethanolic fruit extract (28.0% inhibition at 2 mg/ml); Rattus norvegicus [Hirata 2007]
- Piper kadsura ethanolic leaf extract (19.0% inhibition at 2 mg/ml); Rattus norvegicus [Hirata 2007]

Enzyme: EC 1.3.1.22: 3-oxo-5alpha-steroid 4-dehydrogenase (NADP+).

References:
[Bertics 1984a] Bertics, P.J.; Edman, C.F.; Karavolas, H.J. Potent inhibition of the hypothalamic progesterone 5alpha-reductase by a 5alpha-dihydroprogesterone analog (1984), J. Biol. Chem., 259, 107-111.
[Wendroth 1990] Wendroth, S.; Seitz, H.U. Characterization and localization of progesterone 5alpha-reductase from cell cultures of foxglove (Digitalis lanata EHRH) (1990), Biochem. J., 266, 41-46.
[Bertics 1985] Bertics, P.J.; Karavolas, H.J. Pituitary progesterone 5alpha-reductase: solubilization and partial characterization (1985), J. Steroid Biochem., 22, 795-802.
[Bertics 1984b] Bertics, P.J.; Karavolas, H.J. Partial characterization of the microsomal and solubilized hypothalamic progesterone 5alpha-reductase (1984), J. Steroid Biochem., 21, 305-314.
[Campbell 1989] Campbell, J.S.; Karavolas, H.J. The kinetic mechanism of the hypothalamic progesterone 5alpha-reductase (1989), J. Steroid Biochem., 32, 283-289.
[McGuire 1960] McGuire, J.S.; Hollis, V.W.; Tomkins, G.M. Some characteristics of the microsomal steroid reductase (5alpha) of rat liver (1960), J. Biol. Chem., 235, 3112-3117.
[Enderle-Schmitt 1989] Enderle-Schmitt, U.; Neuhaus, C.; Aumuller, G. Solubilization of nuclear steroid 5alpha-reductase from rat ventral prostate (1989), Biochim. Biophys. Acta, 987, 21-28.
[Moore 1975] Moore, R.J.; Wilson, J.D. Reduced nicotinamide adenine dinucleotide phosphate delta4-3-ketosteroid 5alpha-oxidoreductase (rat ventral prostate) (1975), Methods Enzymol., 36A, 466-474.
[Thouvenot 1980] Thouvenot, D.; Morfin, R.F. Interferences of zearalenone, zearalanol or estradiol-17beta with the steroid-metabolizing enzymes of the human prostate gland (1980), J. Steroid Biochem., 13, 1337-1345.
[Koninckx 1979] Koninckx, P.; Verhoeven, G.; Heyns, W.; De Moore, P. Biochemical characterization of the NADPH: 4-ene-3-ketosteroid 5alpha-oxidoreductase in rat ovarian suspension cultures (1979), J. Steroid Biochem., 10, 325-333.
[Voigt 1973] Voigt, W.; Hsia, S.I. Further studies on testosterone 5 -reductase of human skin. Structural features of steroid inhibitors (1973), J. Biol. Chem., 248, 4280-4285.
[Scheer 1983] Scheer, H.; Robaire, B. Solubilization and partial characterization of rat epididymal delta 4-steroid 5alpha-reductase (cholestenone 5alpha-reductase) (1983), Biochem. J., 211, 65-74.
[Shefer 1965] Shefer, S.; Hauser, S.; Mosbach, E.H. Studies on the biosynthesis of 5alpha-cholestan-3beta-ol 1.Cholestenone of rat liver (1965), J. Biol. Chem., 241, 946-952.
[Bhattacharyya 1995] Bhattacharyya, A.K.; Chavan, A.J.; Haley, B.E.; Taylor, M.F.; Collins, D.C. Identification of the NADP(H) binding site of rat liver microsomal 5alpha-reductase (isoenzyme-1): purification of a photolabeled peptide corresponding to the adenine binding domain (1995), Biochemistry, 34, 3663-3669.
[Tian 1995] Tian, G.; Mook, R.; Moss, M.L.; Frye, S.V. Mechanism of time-dependent inhibition of 5alpha-reductases by delta 1-4-azasteroids: Toward perfection of rates of time-dependent inhibition by using ligand-binding energies (1995), Biochemistry, 34, 13453-13459.
[Delos 1994] Delos, S.; Iehle, C.; Martin, M.; Raynaud, J.P. Inhibition of the activity of basic 5alpha-reductase (type 1) detected in DU 145 cells and expressed in insect cells (1994), J. Steroid Biochem. Mol. Biol., 48, 347-352.
[Levy 1995] Levy, M.A.; Brandt, M.; Sheedy, K.M.; Holt, D.A.; Heaslip, J.I.; Trill, J.J.; Ryan, P.J.; Morris, R.A.; Garrison, L.M.; Bergsma, D.J. Cloning, expression and functional characterization of type 1 and type 2 steroid 5alpha-reductase from cynomolgus monkey: comparison with human and rat isoenzymes (1995), J. Steroid Biochem. Mol. Biol., 52, 307-319.
[Beckmann 1993] Beckmann, M.W.; Wieacker, P.; Dereser, M.M.; Flecken, U.; Breckwoldt, M. Influence of steroid hormones on 5alpha-reductase activity in female and male genital skin fibroblats in culture (1993), Acta Endocrinol., 128, 161-167.
[Cooke 1997] Cooke, G.M.; Pothier, F.; Murphy, B.D. The effects of progesterone, 4,16-androstadien-3-one and MK-434 on the kinetics of pig testis microsomal testosterone-4-ene 5alpha-reductase activity (1997), J. Steroid Biochem. Mol. Biol., 60, 353-359.
[Baxter 2001] Baxter, F.O.; Trivic, S.; Lee, I.R. Structure-function studies of human 5alpha-reductase type 2 using site directed mutagenesis (2001), J. Steroid Biochem. Mol. Biol., 77, 167-175.
[Matsuda 2002] Matsuda, H.; Yamazaki, M.; Naruo, S.; Asanuma, Y.; Kubo, M. Anti-androgenic and hair growth promoting activities of Lygodii spora (spore of Lygodium japonicum) I. Active constituents inhibiting testosterone 5alpha-reductase (2002), Biol. Pharm. Bull., 25, 622-626.
[Lee 2004] Lee, H.H.; Ho, C.T.; Lin, J.K. Theaflavin-3,3'-digallate and penta-O-galloyl-beta-D-glucose inhibit rat liver microsomal 5alpha-reductase activity and the expression of androgen receptor in LNCaP prostate cancer cells (2004), Carcinogenesis, 25, 1109-1118.
[Cabeza 2004] Cabeza, M.; Flores, E.; Heuze, I.; Sanchez, M.; Bratoeff, E.; Ramirez, E.; Francolugo, V.A. Novel 17 substituted pregnadiene derivatives as 5alpha-reductase inhibitors and their binding affinity for the androgen receptor (2004), Chem. Pharm. Bull., 52, 535-539.
[Picard 2002a] Picard, F.; Hartmann, R.W. N-Substituted 4-(4-carboxyphenoxy)benzamides.: Synthesis and evaluation as inhibitors of steroid 5alpha-reductase type 1 and 2 (2002), J. Enzyme Inhib. Med. Chem., 17, 187-196.
[Picard 2002b] Picard, F.; Barassin, S.; Mokhtarian, A.; Hartmann, R.W. Synthesis and evaluation of 2'-substituted 4-(4'-carboxy- or 4'-carboxymethylbenzylidene)-N-acylpiperidines: highly potent and in vivo active steroid 5alpha-reductase type 2 inhibitors (2002), J. Med. Chem., 45, 3406-3417.
[Raynaud 2002] Raynaud, J.P.; Cousse, H.; Martin, P.M. Inhibition of type 1 and type 2 5alpha-reductase activity by free fatty acids, active ingredients of Permixon (2002), J. Steroid Biochem. Mol. Biol., 82, 233-239.
[Occhiato 2004] Occhiato, E.G.; Guarna, A.; Danza, G.; Serio, M. Selective non-steroidal inhibitors of 5alpha-reductase type 1 (2004), J. Steroid Biochem. Mol. Biol., 88, 1-16.
[Ranjan 2002] Ranjan, M.; Diffley, P.; Stephen, G.; Price, D.; Walton, T.J.; Newton, R.P. Comparative study of human steroid 5alpha-reductase isoforms in prostate and female breast skin tissues: sensitivity to inhibition by finasteride and epristeride (2002), Life Sci., 71, 115-126.
[Flores 2003] Flores, E.; Cabeza, M.; Quiroz, A.; Bratoeff, E.; Garcia, G.; Ramirez, E. Effect of a novel steroid (PM-9) on the inhibition of 5alpha-reductase present in Penicillium crustosum broths (2003), Steroids, 68, 271-275.
[Woelfling 2004] Woelfling, J.; Hackler, L.; Mernyak, E.; Schneider, G.; Toth, I.; Szecsi, M.; Julesz, J.; Sohar, P.; Csampai, A. Neighboring group participation. Part 15. Stereoselective synthesis of some steroidal tetrahydrooxazin-2-ones, as novel presumed inhibitors of human 5alpha-reductase (2004), Steroids, 69, 451-460.
[Makridakis 2005] Makridakis, N.; Reichardt, J.K. Pharmacogenetic analysis of human steroid 5alpha reductase type II: Comparison of finasteride and dutasteride (2005), J. Mol. Endocrinol., 34, 617-623.
[Rosati 2005] Rosati, F.; Bardazzi, I.; De Blasi, P.; Simi, L.; Scarpi, D.; Guarna, A.; Serio, M.; Racchi, M.L.; Danza, G. 5alpha-Reductase activity in Lycopersicon esculentum: cloning and functional characterization of LeDET2 and evidence of the presence of two isoenzymes (2005), J. Steroid Biochem. Mol. Biol., 96, 287-299.
[Sanchez 2005] Sanchez, P.; Torres, J.M.; Ortega, E. Effects of dihydrotestosterone on brain mRNA levels of steroid 5alpha-reductase isozymes in early postnatal life of rat (2005), Neurochem. Res., 30, 577-581.
[Borst 2007] Borst, S.E.; Conover, C.F.; Carter, C.S.; Gregory, C.M.; Marzetti, E.; Leeuwenburgh, C.; Vandenborne, K.; Wronski, T.J. Anabolic effects of testosterone are preserved during inhibition of 5alpha-reductase (2007), Am. J. Physiol. Endocrinol. Metab., 293, E507-E514.
[Rittmaster 2008] Rittmaster, R.S. 5alpha-reductase inhibitors in benign prostatic hyperplasia and prostate cancer risk reduction (2008), Best Pract. Res. Clin. Endocrinol. Metab., 22, 389-402.
[Liu 2008] Liu, S.; Yamauchi, H. Different patterns of 5alpha-reductase expression, cellular distribution, and testosterone metabolism in human follicular dermal papilla cells (2008), Biochem. Biophys. Res. Commun., 368, 858-864.
[Hirata 2007] Hirata, N.; Tokunaga, M.; Naruto, S.; Iinuma, M.; Matsuda, H. Testosterone 5alpha-reductase inhibitory active constituents of Piper nigrum leaf (2007), Biol. Pharm. Bull., 30, 2402-2405.
[McCarthy 2007] McCarthy, A.R.; Hartmann, R.W.; Abell, A.D. Evaluation of 4-substituted bicyclic pyridones as non-steroidal inhibitors of steroid 5alpha-reductase (2007), Bioorg. Med. Chem. Lett., 17, 3603-3607.
[Hosoda 2007] Hosoda, S.; Hashimoto, Y. 3,3-diphenylpentane skeleton as a steroid skeleton substitute: novel inhibitors of human 5alpha-reductase 1 (2007), Bioorg. Med. Chem. Lett., 17, 5414-5418.
[Appell 2007] Appell, R.A. Male lower urinary tract symptoms: treatment with alpha-blockers, 5-alpha-reductase inhibitors, antimuscarinics, or a combination (2007), Curr. Urol. Rep., 8, 370-372.
[Amory 2007] Amory, J.K.; Wang, C.; Swerdloff, R.S.; Anawalt, B.D.; Matsumoto, A.M.; Bremner, W.J.; Walker, S.E.; Haberer, L.J.; Clark, R.V. The effect of 5alpha-reductase inhibition with dutasteride and finasteride on semen parameters and serum hormones in healthy men (2007), J. Clin. Endocrinol. Metab., 92, 1659-1665.
[Bratoeff 2007] Bratoeff, E.; Sainz, T.; Cabeza, M.; Heuze, I.; Recillas, S.; Perez, V.; Rodriguez, C.; Segura, T.; Gonzales, J.; Ramirez, E. Steroids with a carbamate function at C-17, a novel class of inhibitors for human and hamster steroid 5alpha-reductase (2007), J. Steroid Biochem. Mol. Biol., 107, 48-56.
[Serfling 2007] Serfling, R.; Shulman, M.; Thompson, G.L.; Xiao, Z.; Benaim, E.; Roehrborn, C.G.; Rittmaster, R. Quantifying the impact of prostate volumes, number of biopsy cores and 5alpha-reductase inhibitor therapy on the probability of prostate cancer detection using mathematical modeling (2007), J. Urol., 177, 2352-2356.
[Tindall 2008] Tindall, D.J.; Rittmaster, R.S. The rationale for inhibiting 5alpha-reductase isoenzymes in the prevention and treatment of prostate cancer (2008), J. Urol., 179, 1235-1242.
[Amory 2008] Amory, J.K.; Anawalt, B.D.; Matsumoto, A.M.; Page, S.T.; Bremner, W.J.; Wang, C.; Swerdloff, R.S.; Clark, R.V. The effect of 5alpha-reductase inhibition with dutasteride and finasteride on bone mineral density, serum lipoproteins, hemoglobin, prostate specific antigen and sexual function in healthy young men (2008), J. Urol., 179, 2333-2338.
[Thevis 2007] Thevis, M.; Geyer, H.; Mareck, U.; Flenker, U.; Schaenzer, W. Doping-control analysis of the 5alpha-reductase inhibitor finasteride: determination of its influence on urinary steroid profiles and detection of its major urinary metabolite (2007), Ther. Drug Monit., 29, 236-247.
[Szécsi 2010] Szécsi, M.; Ondré, D.; Tóth, I.; Magony, S.; Wölfling, J.; Schneider, G.; Julesz, J. Determination of rat 5alpha-reductase type 1 isozyme activity and its inhibition by novel steroidal oxazolines (2010), Acta Biol. Hung., 61, 274-281.
[Wang 2010] Wang, X.; Liao, J.; Yin, D.; Zhan, F.; Dai, S.; Xie, G.; Sang, X. Establishment of a novel model for studying the effects of extracts of Chinese herb medicine on human type II 5alpha-reductase in vitro. (2010), Yakugaku Zasshi, 130, 1207-1214.
[Bae 2012] Bae, M.; Woo, M.; Kusuma, I.W.; Arung, E.T.; Yang, C.H.; Kim, Y.U. Inhibitory effects of isoflavonoids on rat prostate testosterone 5alpha-reductase (2012), J. Acupunct. Meridian Stud., 5, 319-322.
[Murata 2012a] Murata, K.; Noguchi, K.; Kondo, M.; Onishi, M.; Watanabe, N.; Okamura, K.; Matsuda, H. Inhibitory activities of Puerariae Flos against testosterone 5alpha-reductase and its hair growth promotion activities (2012), J. Nat. Med., 66, 158-165.
[Murata 2012b] Murata, K.; Takeshita, F.; Samukawa, K.; Tani, T.; Matsuda, H. Effects of ginseng rhizome and ginsenoside Ro on testosterone 5alpha-reductase and hair re-growth in testosterone-treated mice (2012), Phytother. Res., 26, 48-53.
[Arellano 2011] Arellano, Y.; Bratoeff, E.; Garrido, M.; Soriano, J.; Heuze, Y.; Cabeza, M. New ester derivatives of dehydroepiandrosterone as 5alpha-reductase inhibitors (2011), Steroids, 76, 1241-1246.
[Srivilai 2017a] Srivilai, J.; Rabgay, K.; Khorana, N.; Waranuch, N.; Nuengchamnong, N.; Wisuitiprot, W.; Chuprajob, T.; Changtam, C.; Suksamrarn, A.; Chavasiri, W.; Sornkaew, N.; Ingkaninan, K. Anti-androgenic curcumin analogues as steroid 5-alpha reductase inhibitors (2017), Med. Chem. Res., 26, 1550-1556.
[Srivilai 2017b] Srivilai, J.; Rabgay, K.; Khorana, N.; Waranuch, N.; Nuengchamnong, N.; Wisuitiprot, W.; Chuprajob, T.; Changtam, C.; Suksamrarn, A.; Chavasiri, W.; Sornkaew, N.; Ingkaninan, K. Anti-androgenic curcumin analogues as steroid 5-alpha reductase inhibitors (2017), Med. Chem. Res., 26, 1550-1556 .
[Wu 2017] Wu, Y.; Li, L.; Zhou, S.; Shen, Q.; Lin, H.; Zhu, Q.; Sun, J.; Ge, R.S. Apigenin inhibits rat neurosteroidogenic 5alpha-reductase 1 and 3alpha-hydroxysteroid dehydrogenase (2017), Neurochem. Int., 110, 84-90 .
[Karnsomwan 2017] Karnsomwan, W.; Netcharoensirisuk, P.; Rungrotmongkol, T.; De-Eknamkul, W.; Chamni, S. Synthesis, biological evaluation and molecular docking of avicequinone C analogues as potential steroid 5alpha-reductase inhibitors (2017), Chem. Pharm. Bull., 65, 253-260 .
[Peng 2020] Peng, H.M.; Valentin-Goyco, J.; Im, S.C.; Han, B.; Liu, J.; Qiao, J.; Auchus, R.J. Expression in Escherichia Coli, purification, and functional reconstitution of human steroid 5alpha-reductases (2020), Endocrinology, 161, bqaa117 .
[Xiao 2020] Xiao, Q.; Wang, L.; Supekar, S.; Shen, T.; Liu, H.; Ye, F.; Huang, J.; Fan, H.; Wei, Z.; Zhang, C. Structure of human steroid 5alpha-reductase 2 with the anti-androgen drug finasteride (2020), Nat. Commun., 11, 5430 .
[Han 2021] Han, Y.; Zhuang, Q.; Sun, B.; Lv, W.; Wang, S.; Xiao, Q.; Pang, B.; Zhou, Y.; Wang, F.; Chi, P.; Wang, Q.; Li, Z.; Zhu, L.; Li, F.; Deng, D.; Chiang, Y.; Li, Z.; Ren, R. Crystal structure of steroid reductase SRD5A reveals conserved steroid reduction mechanism (2021), Nat. Commun., 12, 449 .